Me2 (MGI:MGI:2147351)
Organism: Mus musculus
Type: Gene Ontology causal activity model

Other statements:
- Me2 (located in mitochondrion (part of brain)) [PMID 14651853]
- Me2 (located in mitochondrion (part of liver)) [PMID 14651853]
- Me2 (located in mitochondrion (part of metanephros)) [PMID 14651853]
- Me2 (located in mitochondrion) [PMID 18614015]